Pathway figure: Transforming growth factorB1 up-regulates connexin43 expression in osteocytes via canonical Smad-dependent signaling pathway
Paper: Transforming growth factor-β1 up-regulates connexin43 expression in osteocytes via canonical Smad-dependent signaling pathway. Wenjing Liu, et al. Biosci Rep. 2018 Dec 21;38(6):BSR20181678. PMC6294634, F7
Automatic matches of the figure's words to Mus musculus gene names (unchecked): Ps, ras, Smad2, Smad3, Raf1, Smad4

Caption: The non-Smad-dependent pathway is predicted to be involved the changes of Cx43 but not in the present study.
